RB1 (Homo sapiens): relations recorded in Comparative Toxicogenomics Database
Gene-to-gene relations here were derived automatically, often by joining two papers through a shared chemical. They need not mean that one gene acts on the other.

RB1 changes the state of CCNA2 [PMID 20100483, 21367843]; H2AX [PMID 15750587, 18367646, 20622854, 22751436]; PARP1 [PMID 22751436, 25522274]; PLK1 [PMID 20100483, 21367843]; RBL1 [PMID 20100483]; RNR2 [PMID 20100483, 21367843]; SIN3B [PMID 21367843].
RB1 controls consumption of Lasiocarpine [PMID 22751436]; aflatoxin B1 [PMID 22751436].
RB1 controls expression of CCNA2 [PMID 20473330, 22751436]; CCND3 [PMID 24987858]; CDKN1B [PMID 24987858]; E2F1 [PMID 22751436]; MCM7 [PMID 20473330]; MKI67 [PMID 28620137]; MMP2 [PMID 34862716]; MMP9 [PMID 34862716]; PCNA [PMID 34862716]; PTGS2 [PMID 24639330]; RBL1 [PMID 7791762, 20100483]; RBL2; TOP2A [PMID 22751436].
RB1 has its expression controlled by CDKN2A [PMID 33932074]; DNMT3B [PMID 18544619]; E4F1 [PMID 30506647]; MAPT; PARP1 [PMID 33771647]; PTPN11 [PMID 32417439]; RAF1 [PMID 18628207]; TP53 [PMID 8119988, 18778698, 34042274].
RB1 has its state changed by ABCB1 [PMID 15861398, 16537896]; ABCC1 [PMID 12018890, 22484375, 23052202, 27297967, 34042274]; ABCC11 [PMID 20718756, 22484375]; ABCC2 [PMID 15864128, 22484375]; ABCC4 [PMID 21483698, 22484375]; ABCG2 [PMID 16537896, 17032904, 18829547, 19232821, 21971989, 22484375]; ADIPOQ [PMID 19081562, 28880708]; AHR [PMID 22820424]; AKR1B1 [PMID 16537896, 37257577]; AKR1C3 [PMID 19010312, 20036328, 28880708]; ALB [PMID 16862215, 17618427]; ALDH1A1 [PMID 16226872, 27793605]; ALDH1A2 [PMID 10862743, 12547725, 16166285, 16226872, 16368932, 16818722 and 4 more]; ALDH1A3 [PMID 16207763, 16226872, 16836633, 17473173, 17526768, 18831967 and 1 more]; AQP9 [PMID 15336539, 16968895, 19100828, 23563754, 25953102, 34042274]; ARID5B [PMID 22484375, 24712521]; ARRB1 [PMID 16862215]; BMP15 [PMID 22366471, 28880708]; BMP2 [PMID 23313114, 28880708]; BRCA1 [PMID 25522274]; CASP3; CCND1 [PMID 1826560, 1828392, 1828393, 1828394, 8246996, 8413249 and 21 more]; CCND3 [PMID 1826560, 1828392, 1828393, 1828394, 8246996, 8413249 and 22 more]; CDK2 [PMID 1756735, 1826560, 1828392, 1828393, 1828394, 8242749 and 227 more]; CDK4 [PMID 1756735, 1826560, 1828392, 1828393, 1828394, 8246996 and 232 more].
RB1 has its state changed by CDK6 [PMID 1756735, 1826560, 1828392, 1828393, 1828394, 8246996 and 221 more]; CDKN2D [PMID 19318552]; CGA [PMID 19501113, 20378682, 22451503, 28880708]; CGB3 [PMID 8263139, 18191855, 19368227, 20130263, 22429990, 22461451 and 2 more]; CGB5 [PMID 8263139, 18191855, 19368227, 20130263, 22429990, 22461451 and 2 more]; CGB8 [PMID 8263139, 18191855, 19368227, 20130263, 22429990, 22461451 and 2 more]; CHRNA7 [PMID 16862215]; COMT [PMID 15288375, 28880708]; CSF1R [PMID 9158000]; CSF3 [PMID 22940758, 34042274]; CYP19A1 [PMID 9435150, 16024248, 16030167, 16054388, 16569475, 21259292 and 4 more]; CYP1A1 [PMID 28880708, 31374317]; CYP1A2 [PMID 16862215]; CYP26A1 [PMID 16226872, 18059332]; CYP26B1 [PMID 16226872, 29379198]; CYP2A6 [PMID 16601104, 16862215]; CYP2C19 [PMID 9714305, 28880708]; CYP2C9 [PMID 16862215]; E2F2 [PMID 20473330]; ESR1 [PMID 16061840, 16862215, 27273787, 28880708]; ESRRA [PMID 20351196, 28880708]; FGF2; FGF8 [PMID 28880708]; FGF9 [PMID 22798350, 28880708]; FSHB [PMID 8263139, 17028438, 18535249, 19081562, 19501113, 22067323 and 12 more].
RB1 has its state changed by GDF9 [PMID 22366471, 28880708]; HCAR2 [PMID 16226872, 16386710]; HCAR3 [PMID 16226872, 16386710]; HMOX1 [PMID 16226872, 21660147]; HSD17B1 [PMID 16054388, 18855374, 28880708]; HSD17B12 [PMID 16166196, 17280614, 17641292, 28880708]; HSD17B2 [PMID 16054388, 28880708]; HSD17B4 [PMID 16054388, 28880708]; HSD17B7 [PMID 16054388, 28880708]; IGF1 [PMID 17656051, 19081562, 21239528, 21315524, 22798350, 23152920 and 2 more]; IGF2 [PMID 24055520, 28880708]; IL2 [PMID 12421932]; IL6; INS; JUN [PMID 21726611]; LHB [PMID 8263139, 19394185, 23433069, 28880708]; MAPK8 [PMID 21726611]; MED25 [PMID 16862215, 27273787]; MEG3 [PMID 34520792]; MTHFR [PMID 22484375, 24241962]; NAMPT [PMID 23315983, 28880708]; NOTCH1 [PMID 19318552]; PDGFB; PIK3CA [PMID 20453058]; PPARG [PMID 16226872].
RB1 has its state changed by PRL [PMID 2943108, 12650681, 28880708]; PTGDS [PMID 16226872, 16386710]; PTGS1 [PMID 16226872, 16386710]; PTK2 [PMID 16226872]; RDH10 [PMID 16226872, 16982809]; SDR16C5 [PMID 16226872, 27793605]; SLC19A1 [PMID 22484375, 25078587]; SLC22A4 [PMID 16537896, 37453608]; SLC22A5 [PMID 16537896, 37453608]; SLC22A6 [PMID 16098483, 22484375, 27377006, 28890383]; SLC22A7 [PMID 12065749, 15901346, 22484375]; SLC22A8 [PMID 16098483, 22484375, 27377006, 28890383, 35019195]; SLC29A4 [PMID 16537896, 37453608]; SLC2A1 [PMID 17064664, 34042274]; SLC46A1 [PMID 21879757, 22484375]; SLC9A1 [PMID 16537896]; SLCO1A2 [PMID 16702441, 22484375]; SLCO1B1 [PMID 22484375, 24712521]; SRC [PMID 16862215]; SULT1E1 [PMID 28880708]; TGFB1 [PMID 12417722, 14979923, 16242776, 17700525, 18635743, 28880708]; TNF [PMID 16030167, 28880708]; TP53BP1 [PMID 25522274].
RB1 is affected by (-)-epigallocatechin 3-gallate [PMID 15142168, 18851785]; (S)-naringenin [PMID 36235125]; (Z)-3-butylidenephthalide [PMID 16987298]; 1,2,5,6,9,10-hexabromocyclododecane [PMID 19027819, 29177809]; 1,3-thiazolidine-2,4-dione [PMID 15916743]; 15-deoxy-delta(12,14)-prostaglandin J2 [PMID 15729575]; 17beta-estradiol [PMID 9049186, 9705214, 15297603, 15845746, 19027819, 23684557 and 3 more]; 17beta-hydroxy-5alpha-androstan-3-one [PMID 15322241, 15647840]; 2,2',4,4'-Tetrabromodiphenyl ether [PMID 26988655]; 2,3,7,8-tetrachlorodibenzodioxine [PMID 9705214, 15157999, 15322241, 19917880, 24013123]; 2-(2-amino-3-methoxyphenyl)chromen-4-one [PMID 14516785, 14645110, 14729647, 15138593, 17273796]; 2-cyclopenten-1-one [PMID 16061222]; 2-hydroxyoleic acid [PMID 16027227]; 2-methylcholine [PMID 21179406]; 3-aminobenzamide [PMID 15670817]; 4,4'-sulfonyldiphenol [PMID 30684532]; 4-(N-nitrosomethylamino)-1-(3-pyridyl)butan-1-one [PMID 18805435]; 4-\{[(5,5,8,8-tetramethyl-5,6,7,8-tetrahydronaphthalen-2-yl)carbonyl]amino\}benzoic acid [PMID 15383624]; 4-hydroxynon-2-enal [PMID 15607904]; 4-hydroxyphenyl retinamide [PMID 16570282]; 5-aza-2'-deoxycytidine [PMID 12859993, 19027819]; 5-fluorouracil [PMID 9930367, 15205334, 17207318]; 5-nitroso-8-quinolinol [PMID 16497787]; 6-O-methylguanine [PMID 29666243]; 6-oxocampestanol [PMID 32001316].
RB1 is affected by 9-cis-retinoic acid [PMID 11348869, 16273314]; Actein [PMID 14758092]; Arsenic Trioxide [PMID 10850458, 12480548, 20953137, 25335113, 34042274]; Aspidin [PMID 23628508]; BMS-754807 [PMID 24986516]; Benzo[ghi]perylene [PMID 35182551]; CGP 52608 [PMID 28238834]; Chloramine [PMID 14959856]; Copper [PMID 16246896, 16391388, 30911355]; DDT [PMID 9049186, 23684557]; Dioxins [PMID 15111621]; Docetaxel [PMID 15297405, 21803027]; FR900359 [PMID 37730182]; GW 4064 [PMID 31437187]; Glucose [PMID 35264022]; ICI 118551 [PMID 16446544]; KN-93 [PMID 15958590]; L-cysteine [PMID 15890017]; LY294002 [PMID 15778701]; Lysocellin [PMID 16525630]; Maxacalcitol [PMID 16039115]; N,N,N',N'-tetrakis(2-pyridylmethyl)ethylenediamine [PMID 18778698]; N-acetyl-L-cysteine [PMID 11139434, 16497787, 22927544]; N-methyl-4-phenylpyridinium [PMID 15247282]; Nicotine [PMID 15574422, 16011614, 16601104, 16862215, 18448488, 18805435 and 1 more].
RB1 is affected by Nonylphenol [PMID 33516137]; O-(chloroacetylcarbamoyl)fumagillol [PMID 15276080]; PX-866 [PMID 26660119]; PhIP [PMID 15635149]; Piplartine [PMID 29109039]; Resveratrol [PMID 11481417, 16761963, 17804729, 18347188, 18567737, 19559722 and 5 more]; Ribociclib [PMID 24795392]; Ro 41-5253 [PMID 12421932]; Rosiglitazone [PMID 15729575, 20210794, 21376716]; SB 203580 [PMID 15249425]; SB-202190 [PMID 14729647]; Temsirolimus [PMID 16954435]; U0126 [PMID 15547725, 15930308]; Vincristine [PMID 29187454]; Y-27632 [PMID 32417439]; Zinc deficiency [PMID 16979875]; acetylsalicylic acid [PMID 19908241]; aconitine [PMID 16862215]; acridine-9(10H)-thione [PMID 15724842]; acrolein [PMID 32699268]; acteoside [PMID 17634406]; aflatoxin B1 [PMID 27153756, 30157460, 34396909]; aflatoxin M1 [PMID 30928695]; albuterol [PMID 16446544, 18362475]; all-trans-retinoic acid [PMID 9158000, 11348869, 11519864, 12042460, 12421932, 15126328 and 13 more].
RB1 is affected by alpha-naphthoflavone [PMID 15157999]; alpha-pinene [PMID 32699268]; alvocidib [PMID 9829756, 10441105, 11464216, 12517783, 15180955, 15297405 and 1 more]; amlodipine [PMID 17217918]; amodiaquine [PMID 24113242]; andrographolide [PMID 18619950]; anthra[1,9-cd]pyrazol-6(2H)-one [PMID 14729647]; aristolochic acid A [PMID 33212167]; arotinoid acid [PMID 11348869, 12421932, 16273314]; atorvastatin [PMID 18172863]; auranofin [PMID 20542334]; baicalein [PMID 22820424]; benzene [PMID 20850422]; benzo[a]pyrene [PMID 19408242, 19770486, 20850422, 21467743, 22228805, 27901495 and 2 more]; benzo[e]pyrene [PMID 30157460]; benzophenanthridine [PMID 23117580]; betulinic acid [PMID 30136359]; bexarotene [PMID 16273314]; bicalutamide [PMID 17599054]; bis(2-chloroethyl) sulfide [PMID 19845377]; bisphenol A [PMID 19654912, 23222814, 30816183, 31601247, 33516137, 36235125]; bortezomib [PMID 12893773]; brassinolide [PMID 20833159]; bucladesine [PMID 10697531]; butyric acid [PMID 25070040].
RB1 is affected by cadmium dichloride [PMID 1626475, 32512071, 34520792]; caffeine [PMID 15126379, 21229324, 35688186]; calciol [PMID 18628207]; calcitriol [PMID 9158000, 9348195, 10825140, 11270487, 11519864, 12954644 and 2 more]; calmidazolium [PMID 12901840, 15708436]; calyculin a [PMID 12621062]; camptothecin [PMID 14647467, 15585644]; carbamazepine [PMID 24752500]; celecoxib [PMID 18172863, 19846907]; ceramide [PMID 9716505, 15361069]; chelator [PMID 30911355]; chromium(6+) [PMID 19377290]; colforsin daropate hydrochloride [PMID 9454737]; coumarin [PMID 35688186]; crocidolite asbestos [PMID 17331233, 21570478]; cudraflavone B [PMID 23881456]; curcumin [PMID 15738001, 18156803, 23222814]; dactolisib [PMID 23651616]; daidzein [PMID 21161820]; daunorubicin [PMID 12656675]; deguelin [PMID 15960896]; dehydroepiandrosterone [PMID 15752352]; desferrioxamine B [PMID 11468187]; dexamethasone [PMID 16510457]; diclofenac [PMID 24752500].
RB1 is affected by dicoumarol [PMID 15896341]; doxazosin [PMID 15371785]; doxorubicin [PMID 15141020, 15205334, 16537896, 22927544]; emodin [PMID 16045814]; endosulfan [PMID 26714676]; erlotinib hydrochloride [PMID 30136359]; ethyl methanesulfonate [PMID 23649840]; ethyl trans-caffeate [PMID 24892518]; etoposide [PMID 9454737]; eugenol [PMID 22686307]; everolimus [PMID 16033851, 16856892]; farrerol [PMID 35833306]; fenhexamid [PMID 25461557]; ferulic acid [PMID 15363954, 15486966]; flavanone [PMID 22056764]; fluorometholone [PMID 35264022]; fluvastatin [PMID 16996129]; fucoidan [PMID 16201850]; fulvestrant [PMID 21367843, 30684532, 31601247]; gadolinium trichloride [PMID 19184457]; galangin [PMID 25450235]; gefitinib [PMID 30136359]; genistein [PMID 17051425, 21161820]; gingerol [PMID 18058799]; glucocorticoid [PMID 15034294].
RB1 is affected by glutathione [PMID 11139434, 22927544]; glycitein [PMID 21161820]; heparin [PMID 20201787]; heptachlor [PMID 10048758]; hexanone [PMID 14757120]; hydrazone [PMID 22056764]; hydrogen peroxide [PMID 12419474, 12621062, 15242773, 18951874, 28526263]; hydroquinone [PMID 33771647, 33932074]; imatinib methanesulfonate [PMID 15100154]; indirubin [PMID 16115123]; indole-3-methanol [PMID 18023427, 20570586]; indoles [PMID 15149644]; indolin-2-one [PMID 15724842]; indometacin [PMID 18791128]; irinotecan [PMID 15132777]; isoeugenol [PMID 22686307]; isovitexin 8-C-beta-glucoside [PMID 21803027]; ivermectin [PMID 32959892]; lapatinib [PMID 32890875]; lead nitrate [PMID 24639330]; lead(0) [PMID 28903495]; letrozole [PMID 16033851, 20054642]; levamisole [PMID 11139434]; lithium chloride [PMID 22820424]; lopinavir [PMID 20596751].
RB1 is affected by lovastatin [PMID 9848777, 10502407, 15118409]; lycopene [PMID 16565789, 17051425, 17337101]; masoprocol [PMID 18164318]; menadione [PMID 16010434]; menaquinone [PMID 16010434]; methapyrilene [PMID 30157460]; methotrexate [PMID 22484375]; methoxsalen [PMID 15157999]; methoxyacetic acid [PMID 21573189]; methyl methanesulfonate [PMID 23649840]; methylarsonous acid [PMID 22108045]; mifepristone [PMID 15297425]; mitomycin C [PMID 15617745]; motexafin gadolinium [PMID 16357179]; myclobutanil [PMID 25461557]; myo-inositol hexakisphosphate [PMID 15868430]; nickel atom [PMID 23195993]; nickel dichloride [PMID 21837363]; ochratoxin A [PMID 28286205]; okadaic acid [PMID 12621062]; oleic acid [PMID 16027227]; oligomycin [PMID 15925326]; olomoucine [PMID 14653808]; orlistat [PMID 15138278]; oxaliplatin [PMID 15204521, 16227409].
RB1 is affected by oxybenzone [PMID 36581016]; ozone [PMID 23033980, 32699268]; paclitaxel [PMID 15138593]; palbociclib [PMID 15542782, 16690963, 17537993, 19435910, 19874578, 20100483 and 24 more]; panaxydol [PMID 19450571]; paracetamol [PMID 22230336, 33387578]; perfluorooctanoic acid [PMID 26879310]; phorbol 13-acetate 12-myristate [PMID 8927716, 9348195, 12421932, 15978937, 16979875]; picoxystrobin [PMID 33512557]; pinosylvin [PMID 23333577]; pioglitazone [PMID 15729575]; piroxicam [PMID 21858171]; polycyclic arene [PMID 16002475]; prednisone [PMID 15034294]; procyanidin [PMID 15827326]; quercetin [PMID 12589822, 14715546, 14767529, 16049707, 19009557, 22394507 and 2 more]; radicicol [PMID 21880723]; raloxifene hydrochloride [PMID 19429434, 26660119]; retinoid [PMID 15383624]; ritonavir [PMID 16551874, 19386116, 21270666]; romidepsin [PMID 15014036, 15849726]; rottlerin [PMID 15949478]; seliciclib [PMID 14653808, 15741232, 21217777]; simvastatin [PMID 17928568, 18804536]; sirolimus [PMID 7532117, 8419408, 10373522, 12393642, 12417722, 12565877 and 7 more].
RB1 is affected by sirtinol [PMID 23881456]; sodium arsenite [PMID 11241755, 11807808, 17879257, 19822182, 21726611, 28880708 and 1 more]; sodium dodecyl sulfate [PMID 31734321]; sorafenib [PMID 17909054, 19633425, 20054642]; sulforaphane [PMID 15231455]; sulindac [PMID 16488075]; sunitinib [PMID 31533062]; tamoxifen [PMID 12866041, 14645110]; tanespimycin [PMID 17121904]; tazarotene [PMID 15383624]; temozolomide [PMID 23522185]; teriflunomide [PMID 19174558]; tert-butyl hydroperoxide [PMID 12419474, 15336504]; theophylline [PMID 9454737, 18951874]; thiophenes [PMID 16140954]; tocopherol [PMID 12504091]; toxaphene [PMID 10048758]; trametinib [PMID 22733540]; trichostatin A [PMID 15179185, 15494029, 24935251]; tris(2-chloroethyl) phosphate [PMID 28886428]; troglitazone [PMID 11741176, 11834241, 12595159, 15729575, 19908241]; tyrphostin AG 1478 [PMID 24639330]; ursodeoxycholic acid [PMID 17461466]; valproic acid [PMID 20546886, 21427059, 24935251, 29154799]; volatile organic compound [PMID 32699268].
RB1 is affected by vorinostat [PMID 10597302, 12893773, 14707268, 15897598]; zebularine [PMID 23320119]; zinc acetate [PMID 16357179]; zinc sulfate [PMID 12756304].
RB1 is in a complex with BIRC5; CCNA2; CDC25A; CDC6; CEBPA; E2F1 [PMID 1531040, 10888886, 12947005, 14681455, 17380128]; PCNA; PLK1; RAF1; RNR2; RORA; SP1.